Tap42p/Pph21p/Rrd2p complex
Organism: Saccharomyces cerevisiae S288C
Source: CYC2008 curated catalogue

Subunits:
1. PPH21
2. RRD2
3. TAP42

Method: Affinity Capture-Western
References: PMID 15689491